Luteolinidin (cpd05558) in ModelSEED biochemistry

formula C15H10O5, charge 0, mass 269.0; SMILES [O-]c1cc(O)cc2[o+]c(-c3ccc(O)c(O)c3)ccc12; InChIKey GDNIGMNXEKGFIP-UHFFFAOYSA-N

KEGG C08652; MetaCyc CPD-11945

Formed in:
- Luteoforol <=> Luteolinidin (rxn04461)
- O2 + 2-Oxoglutarate + Luteoforol => 2 H2O + CO2 + Succinate + Luteolinidin (rxn47737)
Consumed in:
- UDP-glucose + Luteolinidin => UDP + H+ + luteolinidin 5-O-glucoside (rxn41838)